G cgb01100 in Corynebacterium glutamicum ATCC 13032 (part 3 of 4)
Subsystem of iCBG21FR (BioModels MODEL2102050001), a genome-scale metabolic model of Corynebacterium glutamicum ATCC 13032. It holds 558 reactions and 478 genes.

reaction | equation | compartment | EC | gene rule | PMID
PPCK: Phosphoenolpyruvate carboxykinase | ATP + Oxaloacetate -> Phosphoenolpyruvate + CO2 + ADP | cytosol | 4.1.1.49 | lcl_NC_006958_1_prot_WP_011015446_1_2735 | -
FRUptspp: D-fructose transport via PEP:Pyr PTS (periplasm) | Phosphoenolpyruvate [cytosol] + D-Fructose [periplasm] -> Pyruvate [cytosol] + D-Fructose 1-phosphate [cytosol] | several | - | lcl_NC_006958_1_prot_WP_011014766_1_1835 | -
PDH: Pyruvate dehydrogenase | Pyruvate + NAD+ + CoA -> NADH + Acetyl-CoA + CO2 | cytosol | 1.2.1.51, 1.8.1.4, 1.2.4.1, 1.2.1.-, 2.3.1.12 | lcl_NC_006958_1_prot_WP_042383473_1_2879 or (lcl_NC_006958_1_prot_WP_011014958_1_2098 and lcl_NC_006958_1_prot_WP_011014985_1_2132) or (lcl_NC_006958_1_prot_WP_011013602_1_357 and lcl_NC_006958_1_prot_WP_011014958_1_2098 and lcl_NC_006958_1_prot_WP_011014985_1_2132) | -
PDHa: Pyruvate dehydrogenase (lipoamide) | Pyruvate + Lipoamide + H+ -> CO2 + S-Acetyldihydrolipoamide | cytosol | 1.2.4.1 | lcl_NC_006958_1_prot_WP_011013602_1_357 | -
POX: Pyruvate oxidase | Pyruvate + H2O + Menaquinone 8 -> Acetate + CO2 + Menaquinol 8 | cytosol | - | lcl_NC_006958_1_prot_WP_011015247_1_2489 | -
PPC: Phosphoenolpyruvate carboxylase | H2O + CO2 + Phosphoenolpyruvate -> Oxaloacetate + H+ + Phosphate | cytosol | 4.1.1.31 | lcl_NC_006958_1_prot_WP_011014465_1_1540 | -
PYK: Pyruvate kinase | Phosphoenolpyruvate + ADP + H+ -> ATP + Pyruvate | cytosol | 2.7.1.40 | lcl_NC_006958_1_prot_WP_011014873_1_1981 or lcl_NC_006958_1_prot_WP_011015482_1_2779 | -
PPCSCT: Propanoyl-CoA: succinate CoA-transferase | Propanoyl-CoA + Succinate -> Propionate (n-C3:0) + Succinyl-CoA | cytosol | 2.8.3.1 | lcl_NC_006958_1_prot_WP_011015219_1_2448 | -
PPAKr: Propionate kinase | ADP + Propanoyl phosphate <-> ATP + Propionate (n-C3:0) | cytosol | 2.7.2.15 | lcl_NC_006958_1_prot_WP_003863055_1_2505 | -
MMM2: Methylmalonyl-CoA mutase | Succinyl-CoA -> (R)-Methylmalonyl-CoA | cytosol | 5.4.99.2 | lcl_NC_006958_1_prot_WP_011014427_1_1488 and lcl_NC_006958_1_prot_WP_011014428_1_1489 | -
MME: Methylmalonyl-CoA epimerase | (R)-Methylmalonyl-CoA <-> (S)-Methylmalonyl-CoA | cytosol | 5.1.99.1 | lcl_NC_006958_1_prot_WP_011014207_1_1181 | -
OCOAT1: 3-oxoacid CoA-transferase (Succinyl-CoA: acetoacetate) | Succinyl-CoA + Acetoacetate -> Acetoacetyl-CoA + Succinate | cytosol | 2.8.3.5 | lcl_NC_006958_1_prot_WP_003859257_1_2272 or (lcl_NC_006958_1_prot_WP_003859254_1_2273 and lcl_NC_006958_1_prot_WP_003859257_1_2272) | -
SUCOAS: Succinyl-CoA synthetase (ADP-forming) | ATP + CoA + Succinate <-> Succinyl-CoA + ADP + Phosphate | cytosol | 6.2.1.5 | lcl_NC_006958_1_prot_WP_003863158_1_2444 and lcl_NC_006958_1_prot_WP_011265968_1_2445 | -
SSCOARy: Succinyl-coA reductase (NADPH) | H+ + Succinyl-CoA + NADPH <-> CoA + NADP+ + Succinic semialdehyde | cytosol | 1.2.1.76 | lcl_NC_006958_1_prot_WP_011013348_1_51 | -
SHCHCS | Isochorismate + Succinic semialdehyde -> Pyruvate + 2-Succinyl-6-hydroxy-2,4-cyclohexadiene-1-carboxylate | cytosol | - | lcl_NC_006958_1_prot_WP_011013670_1_455 | -
SSALx: Succinate-semialdehyde dehydrogenase (NAD) | NAD+ + Succinic semialdehyde + H2O -> NADH + 2 H+ + Succinate | cytosol | 1.2.1.16, 1.2.1.24 | lcl_NC_006958_1_prot_WP_011013348_1_51 or lcl_NC_006958_1_prot_WP_011015326_1_2588 | -
SSALy: Succinate-semialdehyde dehydrogenase (NADP) | H2O + NADP+ + Succinic semialdehyde -> Succinate + 2 H+ + NADPH | cytosol | 1.2.1.79, 1.2.1.16 | lcl_NC_006958_1_prot_WP_011013348_1_51 or lcl_NC_006958_1_prot_WP_011013720_1_527 or lcl_NC_006958_1_prot_WP_011015326_1_2588 | -
MDH3: Malate dehydrogenase (menaquinone 8 as acceptor) | Menaquinone 8 + L-Malate -> Menaquinol 8 + Oxaloacetate | cytosol | - | lcl_NC_006958_1_prot_WP_011014814_1_1899 | -
NTRIR2x: Nitrite Reductase (NADH) | 3 NADH + Nitrite + 5 H+ -> Ammonium + 2 H2O + 3 NAD+ | cytosol | 1.7.1.15, 1.7.1.4 | lcl_NC_006958_1_prot_WP_011015405_1_2689 | -
NTRIRx: Nitrite reductase (NADH) | 3 NADH + Nitrite + 4 H+ -> H2O + 3 NAD+ + Ammonium hydroxide | cytosol | - | lcl_NC_006958_1_prot_WP_011015405_1_2689 | -
NTRIRy: Nitrite reductase (NADPH) | 4 H+ + Nitrite + 3 NADPH -> 3 NADP+ + H2O + Ammonium hydroxide | cytosol | 1.7.1.4 | lcl_NC_006958_1_prot_WP_011015405_1_2689 | -
TRPAS1: Tryptophanase  L cysteine | H2O + L-Cysteine -> Pyruvate + Ammonium + Hydrogen sulfide | cytosol | 4.4.1.28, 4.4.1.1, 4.4.1.8 | lcl_NC_006958_1_prot_WP_011015376_1_2659 | -
SHSL2r: O-succinylhomoserine lyase (H2S) | Hydrogen sulfide + O-Succinyl-L-homoserine -> H+ + L-Homocysteine + Succinate | cytosol | 2.5.1.48, 2.5.1.- | lcl_NC_006958_1_prot_WP_011015376_1_2659 | -
SLCYSS: O-acetyl-L-serine sulfhydrylase | O-Acetyl-L-serine + Thiosulfate -> S-Sulfo-L-cysteine + Acetate | cytosol | 2.5.1.47 | lcl_NC_006958_1_prot_WP_011265967_1_2441 | -
INS2D: Inositol 2-dehydrogenase | Myo-Inositol + NAD+ -> NADH + 2-Inosose + H+ | cytosol | 1.1.1.18 | lcl_NC_006958_1_prot_WP_003855225_1_2925 or lcl_NC_006958_1_prot_WP_011013436_1_163 or lcl_NC_006958_1_prot_WP_011013443_1_170 | -
PGMT: Phosphoglucomutase | D-Glucose 1-phosphate <-> D-Glucose 6-phosphate | cytosol | 5.4.2.5, 5.4.2.8, 5.4.2.2 | lcl_NC_006958_1_prot_WP_011014410_1_1465 or lcl_NC_006958_1_prot_WP_011015199_1_2420 | -
PPGKr | D-Glucose 6-phosphate + H2O -> D-Glucose + Phosphate | cytosol | - | lcl_NC_006958_1_prot_WP_011014747_1_1809 | -
AMALT2: Amylomaltase (maltotetraose) | Maltotetraose + Maltose -> D-Glucose + Maltopentaose | cytosol | 2.4.1.25 | lcl_NC_006958_1_prot_WP_011015019_1_2181 | -
AMALT3: Amylomaltase (maltopentaose) | Maltose + Maltopentaose -> D-Glucose + Maltohexaose | cytosol | 2.4.1.25 | lcl_NC_006958_1_prot_WP_011015019_1_2181 | -
AMALT4: Amylomaltase (maltohexaose) | Maltose + Maltohexaose -> Maltoheptaose + D-Glucose | cytosol | 2.4.1.25 | lcl_NC_006958_1_prot_WP_011015019_1_2181 | -
MLTP3: Maltodextrin phosphorylase (maltoheptaose) | Maltoheptaose + Phosphate <-> D-Glucose 1-phosphate + Maltohexaose | cytosol | 2.4.1.1 | lcl_NC_006958_1_prot_WP_011014275_1_1268 | -
GLGC: Glucose-1-phosphate adenylyltransferase | ATP + H+ + D-Glucose 1-phosphate -> Diphosphate + ADPglucose | cytosol | 2.7.7.27 | lcl_NC_006958_1_prot_WP_011014133_1_1085 | -
MLTP1: Maltodextrin phosphorylase (maltopentaose) | Phosphate + Maltopentaose <-> Maltotetraose + D-Glucose 1-phosphate | cytosol | 2.4.1.1 | lcl_NC_006958_1_prot_WP_011014275_1_1268 | -
MLTP2: Maltodextrin phosphorylase (maltohexaose) | Maltohexaose + Phosphate <-> D-Glucose 1-phosphate + Maltopentaose | cytosol | 2.4.1.1 | lcl_NC_006958_1_prot_WP_011014275_1_1268 | -
MOTS | Maltoheptaose -> Maltooligosyltrehalose | cytosol | - | lcl_NC_006958_1_prot_WP_011014893_1_2010 | -
MOTH | Maltooligosyltrehalose + H2O -> Trehalose + Maltopentaose | cytosol | - | lcl_NC_006958_1_prot_WP_020948610_1_2018 | -
UDPG4E: UDPglucose 4-epimerase | UDPglucose <-> UDPgalactose | cytosol | 5.1.3.2 | lcl_NC_006958_1_prot_WP_011013564_1_319 or lcl_NC_006958_1_prot_WP_011014754_1_1820 or lcl_NC_006958_1_prot_WP_011265533_1_342 | -
UDPGD: UDPglucose 6-dehydrogenase | 2 NAD+ + H2O + UDPglucose -> 2 NADH + UDP-D-glucuronate + 3 H+ | cytosol | 1.1.1.22 | lcl_NC_006958_1_prot_WP_011013598_1_353 or lcl_NC_006958_1_prot_WP_162467876_1_2720 | -
HMPK3: Hydroxymethylpyrimidine kinase (UTP) | UTP + 4-Amino-5-hydroxymethyl-2-methylpyrimidine -> 4-Amino-2-methyl-5-phosphomethylpyrimidine + H+ + UDP | cytosol | - | lcl_NC_006958_1_prot_WP_011014382_1_1422 | -
NDPK2: Nucleoside-diphosphate kinase (ATP:UDP) | ATP + UDP <-> UTP + ADP | cytosol | 2.7.4.6 | lcl_NC_006958_1_prot_WP_003859294_1_2253 | -
NTPP8: Nucleoside triphosphate pyrophosphorylase (utp) | H2O + UTP -> H+ + Diphosphate + UMP | cytosol | 3.6.1.8, 3.6.1.9 | lcl_NC_006958_1_prot_WP_011014016_1_943 | -
SERD_L: L-serine deaminase | L-Serine -> Pyruvate + Ammonium | cytosol | 4.3.1.17, 4.3.1.19, 4.3.1.15 | lcl_NC_006958_1_prot_WP_011014022_1_951 or lcl_NC_006958_1_prot_WP_011014507_1_1599 | -
TRPS2: Tryptophan synthase (indole) | Indole + L-Serine -> L-Tryptophan + H2O | cytosol | 4.2.1.122, 4.2.1.20 | lcl_NC_006958_1_prot_WP_004567953_1_2902 or (lcl_NC_006958_1_prot_WP_004567953_1_2902 and lcl_NC_006958_1_prot_WP_004567954_1_2903) | -
TRPS3: Tryptophan synthase (indoleglycerol phosphate) | C'-(3-Indolyl)-glycerol 3-phosphate -> Glyceraldehyde 3-phosphate + Indole | cytosol | 4.1.2.8, 4.2.1.20 | lcl_NC_006958_1_prot_WP_004567953_1_2902 or (lcl_NC_006958_1_prot_WP_004567953_1_2902 and lcl_NC_006958_1_prot_WP_004567954_1_2903) | -
ASNS1: Asparagine synthase (glutamine-hydrolysing) | ATP + L-Glutamine + H2O + L-Aspartate -> L-Glutamate + AMP + H+ + L-Asparagine + Diphosphate | cytosol | 6.3.5.4 | lcl_NC_006958_1_prot_WP_011014952_1_2088 | -
ASNN: L-asparaginase | H2O + L-Asparagine -> Ammonium + L-Aspartate | cytosol | 3.5.1.38, 3.5.1.1, 3.5.5.4 | lcl_NC_006958_1_prot_WP_003860401_1_2035 | -
ASP1DC: Aspartate 1-decarboxylase | H+ + L-Aspartate -> Beta-Alanine + CO2 | cytosol | 4.1.1.11, 4.1.1.15 | lcl_NC_006958_1_prot_WP_003857183_1_135 | -
PANTS: Pantothenate synthase | Beta-Alanine + ATP + (R)-Pantoate -> (R)-Pantothenate + AMP + Diphosphate + H+ | cytosol | 6.3.2.1 | lcl_NC_006958_1_prot_WP_011013399_1_114 or lcl_NC_006958_1_prot_WP_011015311_1_2563 | -
PNTK: Pantothenate kinase | (R)-Pantothenate + ATP -> D-4'-Phosphopantothenate + H+ + ADP | cytosol | 2.7.1.33 | lcl_NC_006958_1_prot_WP_011014034_1_965 | -
ASPCT: Aspartate carbamoyltransferase | Carbamoyl phosphate + L-Aspartate -> N-Carbamoyl-L-aspartate + H+ + Phosphate | cytosol | 2.1.3.2 | lcl_NC_006958_1_prot_WP_003862210_1_1567 | -
DHORTS: Dihydroorotase | H2O + (S)-Dihydroorotate <-> N-Carbamoyl-L-aspartate + H+ | cytosol | 3.5.2.3 | lcl_NC_006958_1_prot_WP_011014479_1_1566 | -
ASPK: Aspartate kinase | ATP + L-Aspartate <-> 4-Phospho-L-aspartate + ADP | cytosol | 2.7.2.4 | lcl_NC_006958_1_prot_WP_003855724_1_250 | -
ASAD: Aspartate-semialdehyde dehydrogenase | L-Aspartate 4-semialdehyde + Phosphate + NADP+ <-> 4-Phospho-L-aspartate + H+ + NADPH | cytosol | 1.2.1.11 | lcl_NC_006958_1_prot_WP_011013506_1_251 | -
ASPT: L-aspartase | L-Aspartate -> Ammonium + Fumarate | cytosol | 4.3.1.1 | lcl_NC_006958_1_prot_WP_011014409_1_1462 | -
PRASCSi: Phosphoribosylaminoimidazolesuccinocarboxamide synthase | ATP + 5-amino-1-(5-phospho-D-ribosyl)imidazole-4-carboxylate + L-Aspartate -> (S)-2-[5-Amino-1-(5-phospho-D-ribosyl)imidazole-4-carboxamido]succinate + H+ + ADP + Phosphate | cytosol | 6.3.2.6 | lcl_NC_006958_1_prot_WP_003863110_1_2476 | -
CBPS: Carbamoyl-phosphate synthase (glutamine-hydrolysing) | 2 ATP + Bicarbonate + H2O + L-Glutamine -> L-Glutamate + Carbamoyl phosphate + Phosphate + 2 H+ + 2 ADP | cytosol | 6.3.5.5 | lcl_NC_006958_1_prot_WP_003862217_1_1564 or lcl_NC_006958_1_prot_WP_011014478_1_1565 | -
GLUN: Glutaminase | L-Glutamine + H2O -> L-Glutamate + Ammonium | cytosol | 1.4.7.1, 3.5.1.38, 6.3.4.2, 6.3.5.2, 6.3.5.5, 6.3.5.4, 3.5.1.2, 1.4.1.13, 4.3.3.6 | lcl_NC_006958_1_prot_WP_003860838_1_2359 | -
IG3PS: Imidazole-glycerol-3-phosphate synthase | L-Glutamine + 5-[(5-phospho-1-deoxyribulos-1-ylamino)methylideneamino]-1-(5-phosphoribosyl)imidazole-4-carboxamide -> L-Glutamate + D-erythro-1-(Imidazol-4-yl)glycerol 3-phosphate + H+ + 5-Amino-1-(5-Phospho-D-ribosyl)imidazole-4-carboxamide | cytosol | 4.1.3.-, 2.4.2.- | lcl_NC_006958_1_prot_WP_003856413_1_1986 | -
IGPDH: Imidazoleglycerol-phosphate dehydratase | D-erythro-1-(Imidazol-4-yl)glycerol 3-phosphate -> H2O + 3-(Imidazol-4-yl)-2-oxopropyl phosphate | cytosol | 4.2.1.19 | lcl_NC_006958_1_prot_WP_003861983_1_1992 | -
PRFGS_1: Phosphoribosylformylglycinamidine synthase | ATP + N2-Formyl-N1-(5-phospho-D-ribosyl)glycinamide + L-Glutamine + H2O -> ADP + 2-(Formamido)-N1-(5-phospho-D-ribosyl)acetamidine + L-Glutamate + 2 H+ + Phosphate | cytosol | 6.3.5.3 | lcl_NC_006958_1_prot_WP_003854010_1_2470 | -
HMPK4: Hydroxymethylpyrimidine kinase (GTP) | GTP + 4-Amino-5-hydroxymethyl-2-methylpyrimidine -> GDP + H+ + 4-Amino-2-methyl-5-phosphomethylpyrimidine | cytosol | - | lcl_NC_006958_1_prot_WP_011014382_1_1422 | -
DHNPA2r: Dihydroneopterin aldolase reversible | Dihydroneopterin <-> 6-hydroxymethyl dihydropterin + Glycolaldehyde | cytosol | 4.1.2.25 | lcl_NC_006958_1_prot_WP_003853806_1_2568 | -
GCALDD: Glycolaldehyde dehydrogenase | Glycolaldehyde + H2O + NAD+ -> NADH + 2 H+ + Glycolate | cytosol | 1.2.1.21 | lcl_NC_006958_1_prot_WP_011013720_1_527 or lcl_NC_006958_1_prot_WP_011015295_1_2545 | -
AHMMPS_1: 4 amino 5 hydroxymethyl 2 methylpyrimidine synthetase | H2O + 5-amino-1-(5-phospho-D-ribosyl)imidazole -> 0.5 O2 + 4-Amino-5-hydroxymethyl-2-methylpyrimidine + Glycolaldehyde + Phosphate | cytosol | - | lcl_NC_006958_1_prot_WP_011014273_1_1265 | -
AIRCr: Phosphoribosylaminoimidazole carboxylase | 5-amino-1-(5-phospho-D-ribosyl)imidazole + CO2 <-> 5-amino-1-(5-phospho-D-ribosyl)imidazole-4-carboxylate + H+ | cytosol | 4.1.1.21 | lcl_NC_006958_1_prot_WP_003858249_1_691 or (lcl_NC_006958_1_prot_WP_003858249_1_691 and lcl_NC_006958_1_prot_WP_011265608_1_688) or (lcl_NC_006958_1_prot_WP_003863574_1_721 and lcl_NC_006958_1_prot_WP_011265608_1_688) | -
AMPMS: 4-amino-2-methyl-5-phosphomethylpyrimidine synthetase | 5-amino-1-(5-phospho-D-ribosyl)imidazole + H2O -> 4-Amino-2-methyl-5-phosphomethylpyrimidine + 4 H+ + 2 Formate | cytosol | - | lcl_NC_006958_1_prot_WP_011014273_1_1265 | -
AMPMS2: 4-amino-2-methyl-5-phosphomethylpyrimidine synthetase | NAD+ + H2O + 5-amino-1-(5-phospho-D-ribosyl)imidazole -> NADH + 4-Amino-2-methyl-5-phosphomethylpyrimidine + 3 H+ + 2 Formate | cytosol | - | lcl_NC_006958_1_prot_WP_011014273_1_1265 | -
MTHFD: Methylenetetrahydrofolate dehydrogenase (NADP) | 5,10-Methylenetetrahydrofolate + NADP+ <-> 5,10-Methenyltetrahydrofolate + NADPH | cytosol | 1.5.1.5 | lcl_NC_006958_1_prot_WP_003860764_1_626 | -
MTHFC: Methenyltetrahydrofolate cyclohydrolase | H2O + 5,10-Methenyltetrahydrofolate <-> H+ + 10-Formyltetrahydrofolate | cytosol | 1.5.1.15, 3.5.4.9 | lcl_NC_006958_1_prot_WP_003860764_1_626 | -
MTHFD2i: Methylenetetrahydrofolate dehydrogenase  NAD | 5,10-Methylenetetrahydrofolate + NAD+ -> NADH + 5,10-Methenyltetrahydrofolate | cytosol | 1.5.1.15 | lcl_NC_006958_1_prot_WP_003860764_1_626 or lcl_NC_006958_1_prot_WP_011013562_1_317 | -
MTHFR2: 5,10-methylenetetrahydrofolate reductase (NADH) | NADH + 5,10-Methylenetetrahydrofolate + 2 H+ -> 5-Methyltetrahydrofolate + NAD+ | cytosol | 1.5.1.20 | lcl_NC_006958_1_prot_WP_011014930_1_2064 | -
MTHFR2_1: 5,10-methylenetetrahydrofolate reductase (NADH) | NADH + 5,10-Methylenetetrahydrofolate + 2 H+ -> 5-Methyltetrahydrofolate + NAD+ | cytosol | 1.5.1.20 | lcl_NC_006958_1_prot_WP_011014930_1_2064 | -
MTHFR3: 5 10 methylenetetrahydrofolatereductase  NADPH | 2 H+ + 5,10-Methylenetetrahydrofolate + NADPH -> NADP+ + 5-Methyltetrahydrofolate | cytosol | 1.5.1.20 | lcl_NC_006958_1_prot_WP_011014930_1_2064 | -
ORNCD: Ornithine cyclodeaminase | Ornithine -> Ammonium + L-Proline | cytosol | 4.3.1.12 | lcl_NC_006958_1_prot_WP_011014462_1_1537 | -
I2FE2SR: ISC [2Fe-2S] regeneration | [2Fe-1S] desulfurated iron-sulfur cluster + IscU scaffold protein + IscS with bound sulfur -> IscU with bound [2Fe-2S] cluster + 4 H+ + IscS sulfur acceptor protein | cytosol | - | lcl_NC_006958_1_prot_WP_011014094_1_1034 or lcl_NC_006958_1_prot_WP_011014220_1_1196 | -
I2FE2ST: ISC [2Fe-2S] Transfer | IscU with bound [2Fe-2S] cluster + 4 H+ -> [2Fe-2S] iron-sulfur cluster + IscU scaffold protein | cytosol | - | lcl_NC_006958_1_prot_WP_003856623_1_2089 or lcl_NC_006958_1_prot_WP_011014094_1_1034 or lcl_NC_006958_1_prot_WP_011014220_1_1196 | -
I4FE4SR: ISC [4Fe-4S] Reduction | IscU with two bound [2Fe-2S] clusters + 2 H+ + FADH2 -> FAD + IscU with bound [4Fe-4S] cluster | cytosol | - | lcl_NC_006958_1_prot_WP_011014094_1_1034 or lcl_NC_006958_1_prot_WP_011014220_1_1196 | -
I4FE4ST: ISC [4Fe-4S] Transfer | 4 H+ + IscU with bound [4Fe-4S] cluster -> [4Fe-4S] iron-sulfur cluster + IscU scaffold protein | cytosol | - | lcl_NC_006958_1_prot_WP_003856623_1_2089 or lcl_NC_006958_1_prot_WP_011014094_1_1034 or lcl_NC_006958_1_prot_WP_011014220_1_1196 | -
APH120: Acylphosphatase (C12:0) | Dodecanoly-phosphate (n-C12:0) + H2O -> Phosphate + Dodecanoate (n-C12:0) + 2 H+ | cytosol | - | lcl_NC_006958_1_prot_WP_003856367_1_1960 | -
FAS140: Fatty acid synthase  n C140 | 2 NADPH + Malonyl-CoA + 3 H+ + Dodecanoate (n-C12:0) -> 2 NADP+ + CoA + CO2 + H2O + Tetradecanoate (n-C14:0) | cytosol | 2.3.1.85 | lcl_NC_006958_1_prot_WP_011015170_1_2374 | -
FACOAL140: Fatty acid  CoA ligase  tetradecanoate | ATP + Tetradecanoate (n-C14:0) + CoA -> Tetradecanoyl-CoA (n-C14:0CoA) + AMP + Diphosphate | cytosol | - | lcl_NC_006958_1_prot_WP_003855494_1_390 or lcl_NC_006958_1_prot_WP_011013532_1_281 | -
FAS160: Fatty acid synthase  n C160 | 3 H+ + 2 NADPH + Malonyl-CoA + Tetradecanoate (n-C14:0) -> CO2 + CoA + Hexadecanoate (n-C16:0) + 2 NADP+ + H2O | cytosol | 2.3.1.85 | lcl_NC_006958_1_prot_WP_011015170_1_2374 | -
FACOAL160: Fatty acid  CoA ligase  hexadecanoate | Hexadecanoate (n-C16:0) + ATP + CoA -> Palmitoyl-CoA (n-C16:0CoA) + AMP + Diphosphate | cytosol | 6.2.1.3 | lcl_NC_006958_1_prot_WP_003855494_1_390 or lcl_NC_006958_1_prot_WP_003859440_1_2180 or lcl_NC_006958_1_prot_WP_011013532_1_281 | -
FAS180: Fatty acid synthase  n C180 | 2 NADPH + Hexadecanoate (n-C16:0) + Malonyl-CoA + 3 H+ -> CO2 + CoA + Octadecanoate (n-C18:0) + H2O + 2 NADP+ | cytosol | 2.3.1.85 | lcl_NC_006958_1_prot_WP_011015170_1_2374 | -
FAS181: Fatty acid synthase  n C181 | 4 H+ + 3 NADPH + Hexadecanoate (n-C16:0) + Malonyl-CoA + O2 -> Octadecenoate (n-C18:1) + CO2 + CoA + 3 H2O + 3 NADP+ | cytosol | - | lcl_NC_006958_1_prot_WP_011015170_1_2374 | -
FACOAL181: Fatty acid  CoA ligase  octadecenoate | ATP + Octadecenoate (n-C18:1) + CoA -> Octadecenoyl-CoA (n-C18:1CoA) + AMP + Diphosphate | cytosol | - | lcl_NC_006958_1_prot_WP_003855494_1_390 or lcl_NC_006958_1_prot_WP_011013532_1_281 | -
FAS161: Fatty acid synthase  n C161 | Tetradecanoate (n-C14:0) + 3 NADPH + Malonyl-CoA + 4 H+ + O2 -> CO2 + Hexadecenoate (n-C16:1) + 3 H2O + CoA + 3 NADP+ | cytosol | - | lcl_NC_006958_1_prot_WP_011015170_1_2374 | -
FACOAL161: Fatty acid  CoA ligase  hexadecenoate | ATP + Hexadecenoate (n-C16:1) + CoA -> Hexadecenoyl-CoA (n-C16:1CoA) + AMP + Diphosphate | cytosol | - | lcl_NC_006958_1_prot_WP_003855494_1_390 or lcl_NC_006958_1_prot_WP_011013532_1_281 | -
APH180: Acylphosphatase (C18:0) | H2O + Octadecanoyl-phosphate (n-C18:0) -> Octadecanoate (n-C18:0) + 2 H+ + Phosphate | cytosol | - | lcl_NC_006958_1_prot_WP_003856367_1_1960 | -
APH181: Acylphosphatase (C18:1) | Octadecanoyl-phosphate (n-C18:1) + H2O -> Octadecenoate (n-C18:1) + 2 H+ + Phosphate | cytosol | - | lcl_NC_006958_1_prot_WP_003856367_1_1960 | -
APH161: Acylphosphatase (C16:1) | Hexadecanoyl-phosphate (n-C16:1) + H2O -> Hexadecenoate (n-C16:1) + 2 H+ + Phosphate | cytosol | - | lcl_NC_006958_1_prot_WP_003856367_1_1960 | -
APH160: Acylphosphatase (C16:0) | H2O + Hexadecanoyl-phosphate (n-C16:0) -> Hexadecanoate (n-C16:0) + 2 H+ + Phosphate | cytosol | - | lcl_NC_006958_1_prot_WP_003856367_1_1960 | -
APH141: Acylphosphatase (C14:1) | H2O + Tetradecanoyl-phosphate (n-C14:1) -> 2 H+ + Tetradecenoate (n-C14:1) + Phosphate | cytosol | - | lcl_NC_006958_1_prot_WP_003856367_1_1960 | -
APH140: Acylphosphatase (C14:0) | H2O + Tetradecanoyl-phosphate (n-C14:0) -> 2 H+ + Tetradecanoate (n-C14:0) + Phosphate | cytosol | - | lcl_NC_006958_1_prot_WP_003856367_1_1960 | -
FAS120: Fatty acid synthase  n C120 | Decanoate (n-C10:0) + Malonyl-CoA + 2 NADPH + 3 H+ -> CO2 + CoA + Dodecanoate (n-C12:0) + 2 NADP+ + H2O | cytosol | 2.3.1.85 | lcl_NC_006958_1_prot_WP_011015170_1_2374 | -
4HBHYOX: 4 hydroxybenzoate NADPHoxygen oxidoreductase  3 hydroxylating | 4-Hydroxybenzoate + H+ + O2 + NADPH -> 3,4-Dihydroxybenzoate + H2O + NADP+ | cytosol | 1.14.13.33, 1.14.13.2 | lcl_NC_006958_1_prot_WP_011265680_1_1044 | -
ADK1: Adenylate kinase | ATP + AMP <-> 2 ADP | cytosol | 2.7.4.3 | lcl_NC_006958_1_prot_WP_003854403_1_537 | -
ADK3: Adentylate kinase (GTP) | GTP + AMP <-> GDP + ADP | cytosol | 2.7.4.4, 2.7.4.10 | lcl_NC_006958_1_prot_WP_003854403_1_537 | -
AKGDb: Oxoglutarate dehydrogenase (dihydrolipoamide S-succinyltransferase) | S Succinyldihydrolipoamide + CoA -> Dihydrolipoamide + Succinyl-CoA | cytosol | 2.3.1.61 | lcl_NC_006958_1_prot_WP_011014958_1_2098 | -
PDHcr: Pyruvate dehydrogenase (dihydrolipoamide dehydrogenase) reversible | NAD+ + Dihydrolipoamide -> NADH + Lipoamide + H+ | cytosol | 1.8.1.4, 1.8.1.- | lcl_NC_006958_1_prot_WP_011013602_1_357 or lcl_NC_006958_1_prot_WP_011013815_1_665 | -
ALCD19: Alcohol dehydrogenase (glycerol) | NADH + D-Glyceraldehyde + H+ <-> NAD+ + Glycerol | cytosol | 1.1.1.72, 1.1.1.21 | lcl_NC_006958_1_prot_WP_011015597_1_2920 | -
GLYK: Glycerol kinase | ATP + Glycerol -> H+ + ADP + Glycerol 3-phosphate | cytosol | 2.7.1.30 | lcl_NC_006958_1_prot_WP_003857839_1_2760 | -
ALCD4: Alcohol dehydrogenase (butanol) | Butanol + NAD+ <-> NADH + H+ + Butanal | cytosol | 1.1.1.- | lcl_NC_006958_1_prot_WP_011015597_1_2920 | -
ALDD4: Aldehyde dehydrogenase (butanal, NAD) | H2O + NAD+ + Butanal -> NADH + 2 H+ + Butyrate (n-C4:0) | cytosol | - | lcl_NC_006958_1_prot_WP_011013720_1_527 or lcl_NC_006958_1_prot_WP_011015295_1_2545 | -
ALR3: Aldose reductase (acetol) | Acetol + H+ + NADPH -> (S)-Propane-1,2-diol + NADP+ | cytosol | - | lcl_NC_006958_1_prot_WP_011015597_1_2920 | -
AMANAPEr: N-acetylmannosamine 6-phosphate epimerase | N-Acetyl-D-mannosamine 6-phosphate <-> N-Acetyl-D-glucosamine 6-phosphate | cytosol | 5.1.3.9 | lcl_NC_006958_1_prot_WP_011015278_1_2526 | -
AGDC: N-acetylglucosamine-6-phosphate deacetylase | H2O + N-Acetyl-D-glucosamine 6-phosphate -> Acetate + D-Glucosamine 6-phosphate | cytosol | 3.5.1.25 | lcl_NC_006958_1_prot_WP_011265984_1_2523 | -
AMPN: AMP nucleosidase | H2O + AMP -> Adenine + Alpha-D-Ribose 5-phosphate | cytosol | 3.2.2.4 | lcl_NC_006958_1_prot_WP_011013386_1_96 | -
AMPTASECG: Alanyl aminopeptidase (cys-gly) | H2O + Cys-Gly -> L-Cysteine + Glycine | cytosol | 3.4.11.23, 3.4.13.-, 3.4.11.1, 3.4.11.2, 3.4.13.18 | lcl_NC_006958_1_prot_WP_011015108_1_2305 or lcl_NC_006958_1_prot_WP_011265897_1_2096 | -
ATPS4rpp: ATP synthase (four protons for one ATP) (periplasm) | 4 H+ [periplasm] + ADP [cytosol] + Phosphate [cytosol] <-> ATP [cytosol] + H2O [cytosol] + 3 H+ [cytosol] | several | 3.6.3.14 | lcl_NC_006958_1_prot_WP_003854856_1_1170 | -
BZ12DOX: Benzoate 1,2-dioxygenase | NADH + H+ + O2 + Benzoate -> NAD+ + Cis-1,2-Dihydroxycyclohexa-3,5-diene-1-carboxylate | cytosol | 1.14.12.10 | lcl_NC_006958_1_prot_WP_011015095_1_2287 or (lcl_NC_006958_1_prot_WP_003859226_1_2288 and lcl_NC_006958_1_prot_WP_011015095_1_2287) or (lcl_NC_006958_1_prot_WP_003859226_1_2288 and lcl_NC_006958_1_prot_WP_011015094_1_2286 and lcl_NC_006958_1_prot_WP_011015095_1_2287) | -
BZDIOLDH: 1,2-dihydrodihydroxybenzoate dehydrogenase | NAD+ + Cis-1,2-Dihydroxycyclohexa-3,5-diene-1-carboxylate -> NADH + Catechol + CO2 | cytosol | 1.3.1.25 | lcl_NC_006958_1_prot_WP_011015096_1_2289 | -
CATDOX: Catechol 1,2-dioxygenase; | Catechol + O2 -> 2 H+ + Cis,cis-Muconate | cytosol | 1.13.11.1 | lcl_NC_006958_1_prot_WP_011015093_1_2285 | -
MUCCYCI: Muconate cycloisomerase | Cis,cis-Muconate + H+ <-> Mucolactone | cytosol | 5.5.1.1 | lcl_NC_006958_1_prot_WP_011015092_1_2284 | -
CHOLD: Choline dehydrogenase | NAD+ + Choline -> NADH + Betaine aldehyde + H+ | cytosol | 1.1.1.1, 1.1.1.- | lcl_NC_006958_1_prot_WP_011014164_1_1124 | -
BETALDHx: Betaine-aldehyde dehydrogenase | NAD+ + H2O + Betaine aldehyde -> NADH + 2 H+ + Glycine betaine | cytosol | 1.2.1.8 | lcl_NC_006958_1_prot_WP_011013720_1_527 | -
BETALDHy: Betaine-aldehyde dehydrogenase | H2O + Betaine aldehyde + NADP+ -> 2 H+ + NADPH + Glycine betaine | cytosol | 1.2.1.8 | lcl_NC_006958_1_prot_WP_011013720_1_527 | -
CLPNS120pp: Cardiolipin synthase (periplasmic, n-C12:0) | 2 Phosphatidylglycerol (didodecanoyl, n-C12:0) <-> Glycerol + Cardiolipin (tetradodecanoyl, n-C12:0) | periplasm | - | lcl_NC_006958_1_prot_WP_003853689_1_2617 | -
CLPNS140pp: Cardiolipin synthase (periplasmic, n-C14:0) | 2 Phosphatidylglycerol (ditetradecanoyl, n-C14:0) <-> Glycerol + Cardiolipin (tetratetradecanoyl, n-C14:0) | periplasm | - | lcl_NC_006958_1_prot_WP_003853689_1_2617 | -
CLPNS160pp: Cardiolipin synthase (periplasmic, n-C16:0) | 2 Phosphatidylglycerol (dihexadecanoyl, n-C16:0) <-> Glycerol + Cardiolipin (tetrahexadecanoyl, n-C16:0) | periplasm | - | lcl_NC_006958_1_prot_WP_003853689_1_2617 | -
CLPNS161pp: Cardiolipin synthase (periplasmic, n-C16:1) | 2 Phosphatidylglycerol (dihexadec-9-enoyl, n-C16:1) <-> Cardiolipin (tetrahexadec-9-enoyl, n-C16:1) + Glycerol | periplasm | - | lcl_NC_006958_1_prot_WP_003853689_1_2617 | -
CLPNS180pp: Cardiolipin synthase (periplasmic, n-C18:0) | 2 Phosphatidylglycerol (dioctadecanoyl, n-C18:0) <-> Cardiolipin (tetraoctadecanoyl, n-C18:0) + Glycerol | periplasm | - | lcl_NC_006958_1_prot_WP_003853689_1_2617 | -
CLPNS181pp: Cardiolipin synthase (periplasmic, n-C18:1) | 2 Phosphatidylglycerol (dioctadec-11-enoyl, n-C18:1) <-> Cardiolipin (tetraoctadec-11-enoyl, n-C18:1) + Glycerol | periplasm | - | lcl_NC_006958_1_prot_WP_003853689_1_2617 | -
CYSTGL_1 | H2O + L Cystathionine -> Ammonium + L-Cysteine + 2-Oxobutanoate | cytosol | - | lcl_NC_006958_1_prot_WP_011015376_1_2659 | -
CYTDH: Cytidine hydrolase | H2O + Cytidine -> Cytosine + D-Ribose | cytosol | 3.2.2.3, 3.2.2.8 | lcl_NC_006958_1_prot_WP_011014308_1_1324 or lcl_NC_006958_1_prot_WP_011014797_1_1875 | -
CSND: Cytosine deaminase | H2O + H+ + Cytosine -> Uracil + Ammonium | cytosol | 3.5.4.1 | lcl_NC_006958_1_prot_WP_003855650_1_228 or lcl_NC_006958_1_prot_WP_011013369_1_77 | -
RBK: Ribokinase | ATP + D-Ribose -> Alpha-D-Ribose 5-phosphate + H+ + ADP | cytosol | 2.7.1.15 | lcl_NC_006958_1_prot_WP_011014310_1_1326 | -
DHPPDA2: Diaminohydroxyphosphoribosylaminopryrimidine deaminase (25drapp) | 2,5-Diamino-6-(ribosylamino)-4-(3H)-pyrimidinone 5'-phosphate + H2O + H+ -> Ammonium + 5-Amino-6-(5'-phosphoribosylamino)uracil | cytosol | 3.5.4.26 | lcl_NC_006958_1_prot_WP_011014471_1_1552 | -
DHPS2: Dihydropteroate synthase | 4-Aminobenzoate + 6-hydroxymethyl-dihydropterin pyrophosphate -> Dihydropteroate + Diphosphate | cytosol | 2.5.1.15 | lcl_NC_006958_1_prot_WP_003853803_1_2569 or lcl_NC_006958_1_prot_WP_003855021_1_1078 | -
DPR: 2-dehydropantoate 2-reductase | 2-Dehydropantoate + H+ + NADPH -> (R)-Pantoate + NADP+ | cytosol | 1.1.1.169 | lcl_NC_006958_1_prot_WP_011014114_1_1056 | -
FADRx: FAD reductase | NADH + H+ + FAD -> FADH2 + NAD+ | cytosol | 1.5.1.37, 1.5.1.36, 1.5.1.45 | lcl_NC_006958_1_prot_WP_011014383_1_1423 | -
FDMO: FMNH2-dependent monooxygenase | O2 + Isethionic acid + Reduced FMN -> H2O + H+ + Sulfite + FMN + Glycolaldehyde | cytosol | 1.14.14.5 | lcl_NC_006958_1_prot_WP_011014210_1_1184 | -
FMNAT: FMN adenylyltransferase | ATP + H+ + FMN -> FAD + Diphosphate | cytosol | 2.7.7.2 | lcl_NC_006958_1_prot_WP_011014798_1_1876 | -
FDMO1: FMN dependent monooxygenase  ethanesulfonate | Ethanesulfonate + Flavin mononucleotide reduced + O2 -> Acetaldehyde + H2O + H+ + FMN + Sulfite | cytosol | - | lcl_NC_006958_1_prot_WP_011014210_1_1184 | -
ALCD2ir: Alcohol dehydrogenase  reverse rxn  acetaldehyde   ethanol | NADH + Acetaldehyde + H+ -> NAD+ + Ethanol | cytosol | 1.1.1.1, 1.1.1.71 | lcl_NC_006958_1_prot_WP_011014164_1_1124 or lcl_NC_006958_1_prot_WP_011015397_1_2680 | -
ALCD2x: Alcohol dehydrogenase (ethanol) | Ethanol + NAD+ <-> NADH + H+ + Acetaldehyde | cytosol | 1.1.1.1, 1.1.1.71 | lcl_NC_006958_1_prot_WP_011014164_1_1124 or lcl_NC_006958_1_prot_WP_011015397_1_2680 or lcl_NC_006958_1_prot_WP_011015597_1_2920 | -
ALCD2y: Alcohol dehydrogenase (ethanol, NADP) | Acetaldehyde + H+ + NADPH -> NADP+ + Ethanol | cytosol | 1.1.1.71, 1.1.1.184, 1.1.1.2, 1.1.1.1, 1.1.1.21 | lcl_NC_006958_1_prot_WP_011013571_1_326 | -
ALDD2x: Aldehyde dehydrogenase (acetaldehyde, NAD) | NAD+ + H2O + Acetaldehyde -> NADH + Acetate + 2 H+ | cytosol | 1.2.1.5, 1.2.1.3 | lcl_NC_006958_1_prot_WP_011013720_1_527 or lcl_NC_006958_1_prot_WP_011015295_1_2545 or lcl_NC_006958_1_prot_WP_011015386_1_2669 or lcl_NC_006958_1_prot_WP_011265946_1_2345 | -
ALDD2y: Aldehyde dehydrogenase (acetaldehyde, NADP) | H2O + Acetaldehyde + NADP+ -> Acetate + NADPH + 2 H+ | cytosol | 1.2.1.5, 1.2.1.4, 1.2.1.- | lcl_NC_006958_1_prot_WP_011013720_1_527 or lcl_NC_006958_1_prot_WP_011015386_1_2669 | -
FDMO_1: FmnRD dependent monooxygenase  methanesulfonate | O2 + Methanesulfonate + Flavin mononucleotide reduced -> Sulfite + H2O + FMN + H+ + Formaldehyde | cytosol | - | lcl_NC_006958_1_prot_WP_011014210_1_1184 | -
ALDD1: Aldehyde dehydrogenase  formaldehyde  NAD | NAD+ + H2O + Formaldehyde -> NADH + 2 H+ + Formate | cytosol | 1.2.1.46 | lcl_NC_006958_1_prot_WP_003863269_1_315 or lcl_NC_006958_1_prot_WP_011013571_1_326 or lcl_NC_006958_1_prot_WP_011013720_1_527 or lcl_NC_006958_1_prot_WP_011015295_1_2545 | -
FDMO2: FMNH2-dependent monooxygenase (methanesulfonate) | Methanesulfonate + Reduced FMN + O2 -> Formaldehyde + H2O + H+ + FMN + Sulfite | cytosol | 1.14.14.34, 1.14.14.5 | lcl_NC_006958_1_prot_WP_011014210_1_1184 | -
FDMO2_1: FMN dependent monooxygenase  butanesulfonate | Butanesulfonate + Flavin mononucleotide reduced + O2 -> Butanal + H2O + H+ + FMN + Sulfite | cytosol | - | lcl_NC_006958_1_prot_WP_011014210_1_1184 | -